thionicotinamide adenine dinucleotide phosphate
organism not stated, Comparative Toxicogenomics Database, MeSH C015541

Interactions in context:
- ALDH1L1 protein binds to thionicotinamide adenine dinucleotide phosphate (PMID 23295222)
